Category: cytokine
Organism: Homo sapiens
Source: ICELLNET, functional category of intercellular communication
Parent category: receptor

Members (105):
ACVR1, ACVR1B, ACVR1C, ACVR2A, ACVR2B, ACVRL1, AMHR2, BMPR1A, BMPR1B, BMPR2, CD4, CD40, CD74, CNTFR, CRLF2, CSF1R, CSF2RA, CSF2RB, CSF3R, CXCR2, CXCR4, EDA2R, EDAR, EPOR, FAS, FLT3, GFRAL, GHR, IFNAR1, IFNAR2, IFNGR1, IFNGR2, IFNLR1, IL10RA, IL10RB, IL11RA, IL12RB1, IL12RB2, IL13RA1, IL13RA2, IL15RA, IL17RA, IL17RB, IL17RC, IL17RE, IL18R1, IL18RAP, IL1R1, IL1R2, IL1RAP
IL1RAPL1, IL1RAPL2, IL1RL1, IL1RL2, IL20RA, IL20RB, IL21R, IL22RA1, IL22RA2, IL23R, IL27RA, IL2RA, IL2RB, IL2RG, IL31RA, IL3RA, IL4R, IL5RA, IL6R, IL6ST, IL7R, IL9R, KIT, LEPR, LIFR, LTBR, MPL, OSMR, PDGFRA, PDGFRB, PRLR, SCD5, SIGIRR, STX1A, STX3, STX4, TGFBR1, TGFBR2, TNFRSF10A, TNFRSF10B, TNFRSF10C, TNFRSF10D, TNFRSF11A, TNFRSF11B, TNFRSF12A, TNFRSF13B, TNFRSF13C, TNFRSF14, TNFRSF17, TNFRSF1A
TNFRSF1B, TNFRSF21, TNFRSF25, TNFRSF6B, TNFRSF8